Organisms with evidence: Salinispora arenicola
Source: MetaCyc
The source copy stores no step order; order and directions below are inferred from shared metabolites.

Steps:
1. 34α-deoxy-rifamycin W + 4 oxygen + 8 reduced ferredoxin [iron-sulfur] cluster + 7 H+ => rifsaliniketal + CO2 + 5 H2O + 8 oxidized ferredoxin [iron-sulfur] cluster (EC 1.14.15.-)
   enzyme: 5-carboxysalinisporamycin synthase [Salinispora arenicola], encoded by Sare_1259 (A8M6D9)
2. rifsaliniketal + H+ => salinisporamycin A + CO2 (EC 4.1.1.-)
   no enzyme is linked to this step in the database
3. salinisporamycin A + H2O => saliniketal A + 2,6,8-trihydroxy-7-methylnaphthalene-1,4-dione (EC 3.5.99.-)
   no enzyme is linked to this step in the database
4. salinisporamycin A + a reduced unknown electron carrier => saliniketal A + 5,7-dihydroxy-6-methylnaphthalene-1,4-dione + an oxidized unknown electron carrier (EC 4.3.3.-)
   no enzyme is linked to this step in the database
   follows step 2

Genes (1): Sare_1259

Pathway name: saliniketal A biosynthesis

Identifier: PWY-8037
Pathway class: Polyketide Biosynthesis
Expected taxonomic range: Actinobacteria
